EC 5.3.99.2: Prostaglandin-D synthase (BRENDA) (part 6 of 6)
Reaction: (5Z,13E,15S)-9alpha,11alpha-epidioxy-15-hydroxyprosta-5,13-dienoate = (5Z,13E,15S)-9alpha,15-dihydroxy-11-oxoprosta-5,13-dienoate

Protein in Bos taurus: bull [Gerana 1998]; studied in [Schlatterer 2006]
Natural substrates and products in Bos taurus: the enzyme may play an important role in both the development and the maturation of sperm [Gerana 1998]
Specific activity in Bos taurus: 4.5 µmol/min/mg [Gerana 1998]
Source tissue in Bos taurus: seminal plasma [Gerana 1998]; cerebrospinal fluid (identification of several enzyme isoforms) [Schlatterer 2006]
Subunits in Bos taurus: x * 26000, SDS-PAGE [Gerana 1998]
Molecular weight in Bos taurus: 26000 Da (x * 26000, SDS-PAGE) [Gerana 1998]
pI in Bos taurus: isolation of several enzyme isoforms with pI values ranging from 4.4 to 6.4 [Schlatterer 2006]
Purification in Bos taurus: two-step purification method using cerebrospinal fluid [Schlatterer 2006]

Protein in Cavia porcellus: studied in [Shimizu 1982, Ruzicka 1982, Kajiwara 2011]
Natural substrates and products in Cavia porcellus: Prostaglandin H2 -> Prostaglandin D2 [Kajiwara 2011]
Activators (+) in Cavia porcellus: glutathione (required) [Ruzicka 1982]
Inhibitors (-) in Cavia porcellus: N-methoxy-N-methyl-4-(5-benzoylbenzimidazole-2-yl)-3,5-dimethylpyrrole-2-carboxamide (TAS-204, specific H-PGDS inhibitor) [Kajiwara 2011]
Function in Cavia porcellus: physiological function (H-PGDS plays a critical role in the development of allergic rhinitis, especially in the induction of late phase nasal obstruction) [Kajiwara 2011]
Source tissue in Cavia porcellus: skin (dermis, epidermis) [Ruzicka 1982]; nasal mucosa [Kajiwara 2011]
Names used in Cavia porcellus: H-PGDS [Kajiwara 2011]; Hematopoietic prostaglandin D synthase [Kajiwara 2011]

Protein in Felis catus: low activity [Shimizu 1982]; studied in [Toh 1996]

Protein in Mus musculus C57BL/6: male [Virtue 2012]
Natural substrates and products in Mus musculus C57BL/6: the enzyme is bi-functional capable of synthesising D series prostaglandins and acting as a carrier of small lipophilic molecules [Virtue 2012]

Protein in Oryctolagus cuniculus: low activity [Shimizu 1982]

Protein in Platyrrhini: studied in [Shimizu 1982]

Protein in Ursus sp. / Xenopus sp.: studied in [Toh 1996]

References:
[Shimizu 1982] Shimizu, T.; Yamamoto, S.; Hayaishi, O. Purification of PGH-PDG isomerase from rat brain (1982), Methods Enzymol., 86, 73-77.
[Ruzicka 1982] Ruzicka, T.; Printz, M.P. Arachidonic acid metabolism in guinea pig skin (1982), Biochim. Biophys. Acta, 711, 391-397.
[Toh 1996] Toh, H.; Kubodera, H.; Nakajima, N.; Sekiya, T.; Eguchi, N.; Tanaka, T.; Urade, Y.; Hayaishi, O. Glutathione-independent prostaglandin D synthase as a lead molecule for designing new functional proteins (1996), Protein Eng., 9, 1067-1082.
[Gerana 1998] Gerana, R.L.; Irikura, D.; Urade, Y.; Eguchi, N.; Chapman, D.A.; Killian, G.J. Identification of a fertility-associated protein in bull seminal plasma as lipocalin-type prostaglandin D synthetase (1998), Biol. Reprod., 58, 826-833.
[Schlatterer 2006] Schlatterer, J.C.; Baeker, R.; Schlatterer, B.; Klose, J.; Kehler, W.; Schlatterer, K. Purification of prostaglandin D synthase by ceramic- and size exclusion chromatography (2006), Prostaglandins Other Lipid Mediat., 81, 80-89.
[Kajiwara 2011] Kajiwara, D.; Aoyagi, H.; Shigeno, K.; Togawa, M.; Tanaka, K.; Inagaki, N.; Miyoshi, K. Role of hematopoietic prostaglandin D synthase in biphasic nasal obstruction in guinea pig model of experimental allergic rhinitis (2011), Eur. J. Pharmacol., 667, 389-395.
[Virtue 2012] Virtue, S.; Masoodi, M.; Velagapudi, V.; Tan, C.Y.; Dale, M.; Suorti, T.; Slawik, M.; Blount, M.; Burling, K.; Campbell, M.; Eguchi, N.; Medina-Gomez, G.; Sethi, J.K.; Ore?i?, M.; Urade, Y.; Griffin, J.L.; Vidal-Puig, A. Lipocalin prostaglandin D synthase and PPARgamma2 coordinate to regulate carbohydrate and lipid metabolism in vivo (2012), PLoS ONE, 7, e39512.